2-amino-3-methylimidazo(4,5-f)quinoline
Rattus norvegicus, Comparative Toxicogenomics Database, MeSH C029216

2-amino-3-methylimidazo(4,5-f)quinoline results in increased mutagenesis of gene:
- Apc (PMID 7846077)
- Ctnnb1 (PMID 12628520)
- Hprt1 (PMID 12467141)
- Hras (PMID 2009133)
- Kras (PMID 8844820)

Interactions in context:
- chlorophyllin affects the reaction [2-amino-3-methylimidazo(4,5-f)quinoline results in increased mutagenesis of CTNNB1 gene] (PMID 12628520)
- [chlorophyllin affects the reaction [2-amino-3-methylimidazo(4,5-f)quinoline results in increased mutagenesis of CTNNB1 gene]] inhibits the reaction [GSK3B protein results in increased phosphorylation of and results in increased ubiquitination of CTNNB1 protein] (PMID 12628520, 12628520)
- CYP1A2 results in increased activity of 2-amino-3-methylimidazo(4,5-f)quinoline (PMID 11752233)
- Quercetin inhibits the reaction [CYP1A2 results in increased activity of 2-amino-3-methylimidazo(4,5-f)quinoline] (PMID 11752233)
